Regulon: NtrC regulon
Organism: Shewanella sediminis HAW-EB3
Source: RegPrecise 3
Regulator type: Transcription factor
Regulation mode: activator
Size: 5 genes in 3 operons
Method: comparative genomics reconstruction; positions are relative to the first gene's start codon
Biological process: Nitrogen assimilation
Effector: Phosphorylated NtrB, signal histidine kinase
Regulator family: Fis
Regulator locus tag: Ssed_0282
Regulog: NtrC - Shewanellaceae

Regulated operons:
Operon glnB-amtB
  Site: CGCACTTGTTTGGTGCA at -151 (score 5.1)
  glnB (Ssed_0933): nitrogen regulatory protein P-II 1
  amtB (Ssed_0934): ammonium transporter
Operon ntrB-ntrC
  Sites: TGCACCAATTTGGTGCA at -51 (score 6.3); TGCACCATGATGGTGCA at -38 (score 6)
  ntrB (Ssed_0283): nitrogen regulation protein
  ntrC (Ssed_0282): nitrogen regulation protein NR(I)
Operon glnA
  Sites: CGCACCAGCTTGGTGAG at -227 (score 4.7); CGCACCAACTTAGTGCA at -188 (score 5.5)
  glnA (Ssed_0292): glutamine synthetase, type I
